Fatty acid biosynthesis in Mycoplasmoides pneumoniae (strain ATCC 29342 / M129 / Subtype 1) (Mycoplasma pneumoniae)

Class: Lipid metabolism

Member: Acyl carrier protein homolog, gene MPN_406, UniProt P75378
  Function: Carrier of the growing fatty acid chain in fatty acid biosynthesis.
